EC 1.14.18.1: tyrosinase (BRENDA) (part 1 of 21)
Reaction: 2 L-dopa + O2 = 2 dopaquinone + 2 H2O
Class: Oxidoreductases > Acting on paired donors, with incorporation or reduction of molecular oxygen > With another compound as one donor, and incorporation of one atom of oxygen into the other donor
Synonyms: AbPPO1, AbPPO4, AbTYR, aurone synthase, catalase-phenol oxidase, catechol oxidase, catecholase, CATPO, chlorogenic acid oxidase, chlorogenic oxidase, cresolase, cresolase/monophenolase, CsPPO, CZA14Tyr, deoxy-tyrosinase, dihydroxy-L-phenylalanine:oxygen oxidoreductase, Diphenol oxidase, diphenolase, dopa oxidase, EC 1.10.3.1, Hc-derived phenoloxidase, Hc-phenoloxidase, HcPO, HdPO, hemocyanin-derived phenoloxidase, jrPPO1, jrTYR, L-DOPA monophenolase, L-DOPA oxidase, L-DOPA:oxygen oxidoreductase, L-tyrosine hydroxylase, MdPPO1, melC2, MelC2 tyrosinase, met-tyrosinase, monophenol dihydroxyphenylalanine:oxygen oxidoreductase, monophenol monooxidase, monophenol monooxygenase, monophenol monoxygenase, monophenol oxidase, monophenol oxygen oxidoreductase, monophenol, 3,4-dihydroxy L-phenylalanine (L-DOPA):oxygen oxidoreductase, monophenol, dihydroxy-L-phenylalanine oxygen oxidoreductase, monophenol, dihydroxy-L-phenylalanine:oxygen oxidoreductase, monophenol, dihydroxyphenylalanine:oxygen oxidoreductase, monophenol, L-Dopa: oxidoreductase, monophenol, L-DOPA: oxygen oxidoreductase, monophenol, o-diphenol: oxygen oxidoreductase, monophenol, o-diphenol:O2 oxidoreductase, monophenol, o-diphenol:oxygen oxido-reductase, monophenol, o-diphenol:oxygen oxidoreductase, monophenol, polyphenol oxidase, monophenol: dioxygen oxidoreductases, hydroxylating, monophenolase, monphenol mono-oxgenase, More, mTyr, murine tyrosinase, mushroom tyrosinase, mushroom tyrosine, N-acetyl-6-hydroxytryptophan oxidase, o-diphenol oxidase, o-diphenol oxidoreductase, o-diphenol oxygen oxidoreductase, o-diphenol: O2 oxidoreductase, o-diphenol: oxidoreductase, o-diphenol:O2 oxidoreductase, o-diphenol:oxygen oxidoreductase, o-diphenolase, OCA1, Orf13, oxygen oxidoreductase, phenol oxidase, phenol oxidases, phenolase, phenoloxidase, PO, polyaromatic oxidase, polyphenol oxidase, polyphenol oxidase 3, polyphenol oxidase 4, polyphenol oxidase B, polyphenolase, polyphenoloxidase, PotPPO, PPO, PPO 3, PPO B, PPO1, PPO2, PPO3, pro-PO III, prophenoloxidase III, pyrocatechol oxidase, SPRTyr, ST94, ST94t, tryosinase, tryrosinase, TY, tyr, TYR1, TYR2, tyrA, TyrBm, tyrosinase, tyrosinase 2, tyrosinase 4, tyrosinase diphenolase, tyrosine-dopa oxidase
BRENDA pathways: (S)-reticuline biosynthesis; methane metabolism; non-pathway related
KEGG pathways: Betalain biosynthesis; Biosynthesis of secondary metabolites; Glyoxylate and dicarboxylate metabolism; Isoquinoline alkaloid biosynthesis; Tyrosine metabolism
MetaCyc pathways: (S)-reticuline biosynthesis I; (S)-reticuline biosynthesis II; L-dopa and L-dopachrome biosynthesis; betacyanin biosynthesis; betacyanin biosynthesis (via dopamine); betaxanthin biosynthesis (via dopaxanthin); firefly bioluminescence; lincomycin A biosynthesis; methanol oxidation to formaldehyde IV; o-diquinones biosynthesis; pheomelanin biosynthesis; reactive oxygen species degradation; sibiromycin biosynthesis; superoxide radicals degradation

Mayer, A.M. Polyphenol oxidases in plants - recent progress (1987), Phytochemistry, 26, 11-20.
Organisms: Vicia faba
Localisation: plastid
Post-translational modification: glycoprotein (carbohydrate content: 3-4%)
Storage: -20°C, 0.02% bovine serum albumin

Mayer, A.M.; Harel, E. Polyphenol oxidases in plants (1979), Phytochemistry, 18, 193-215.
Organisms: Mushroom, Neurospora crassa, Vicia faba
Metals and ions: copper (2 copper atoms per functional unit of 42000 Da) [Neurospora crassa]
Activators (+): acid (activation by short exposure to pH 3.0-3.5) [Vicia faba]; alkali (activation by short exposure to pH 11.5) [Vicia faba]
Inhibitors (-): CN- [Neurospora crassa]
Subunits: tetramer (4 * 30000) [Mushroom]
Molecular weight: 30000 Da (4 * 30000) [Mushroom]; 116000-128000 Da [Mushroom]

Palmieri, G.; Giardina, P.; Marzullo, L.; Desiderio, B.; Nitti, G.; Cannio, R.; Sannia, G. Stability and activity of a phenol oxidase from the ligninolytic fungus Pleurotus ostreatus (1993), Appl. Microbiol. Biotechnol., 39, 632-636.
Organisms: Pleurotus ostreatus
Subunits: x * 67000, phenol oxidases a and B, SDS-PAGE
Molecular weight: 67000 Da (x * 67000, phenol oxidases a and B, SDS-PAGE)

Gerdemann, C.; Eicken, C.; Krebs, B. The crystal structure of catechol oxidase: New insight into the function of type-3 copper proteins (2002), Acc. Chem. Res., 35, 183-191.
Organisms: insecta, Mammalia, Streptomyces antibioticus
Protein: enzyme is involved in sclerotisation, i.e., the hardening of the chitinous cuticle, and defense [insecta]
Natural substrates and products: L-tyrosine + O2 + AH2 -> L-3,4-dihydroxyphenylalanine + H2O + A (enzyme initiates the formation of pigmentation, absence leads to forms of albinism) [Mammalia]
Metals and ions: copper [Mammalia]; copper (1H-NMR spectra, each copper atom is coordinated by the Nepsilon atoms of 3 histidine residues) [Streptomyces antibioticus]
Storage: -20°C, several weeks, no loss of activity [insecta]

Janovitz-Klapp, A.; Richard, F.; Nicholas, J. Polyphenoloxidase from apple, partial purification and some properties (1989), Phytochemistry, 28, 2903-2907.
Organisms: Malus sp.
Protein: apple, var. red delicious
Substrates and products: 4-methylcatechol + O2 -> 4-methyl-o-benzoquinone + H2O; chlorogenic acid + O2 -> chlorogenoquinone + H2O; D-catechin + O2 -> ?
KM: 4.1 mM for chlorogenic acid (at pH 4.0, slight increase in Km above pH 5.0); 4.9 mM for chlorogenic acid (at pH 5.5, slight increase in Km above pH 5.0); 5.2 mM for 4-methylcatechol (at pH 3.5-5.0, strong increase in Km above pH 5.0); 6.1 mM for (+)-catechin (at pH 4.0, slight increase in Km above pH 4.0); 6.6 mM for (+)-catechin (at pH 5.5, slight increase in Km above pH 4.0); 20.5 mM for 4-methylcatechol (at pH 6.3, strong increase in Km above pH 5.0)
Specific activity: 11330 µmol/min/mg
Source tissue: fruit (peel and cortex); peel
Molecular weight: 46000 Da (gel filtration)
pH optimum: 4.5-5 (with 4-methylcatechol, chlorogenic acid and (+)-catechin)
Thermal stability: 30 °C (4 h, pH 4.5, 50% loss of activity)
Storage: 4°C, 15 days, 10% loss of activity
Purification: ammonium sulfate, Phenyl Sepharose

Kelley, S.K.; Coyne, V.E.; Sledjeski, D.D.; Fuqua, W.C.; Weiner, R.M. Identification of a tyrosinase from periphytic marine bacterium (1990), FEMS Microbiol. Lett., 67, 275-280.
Organisms: uncultured marine bacterium, uncultured marine bacterium 2.40
Protein: strain 2-40 isolated from a salt marsh grass, related to Alteromonas [uncultured marine bacterium, uncultured marine bacterium 2.40]
Substrates and products: 4-methylcatechol + O2 -> 4-methyl-o-benzoquinone + H2O [uncultured marine bacterium, uncultured marine bacterium 2.40]; D-tyrosine + O2 -> D-dopa + H2O [uncultured marine bacterium, uncultured marine bacterium 2.40]; dopa + 1/2 O2 -> dopaquinone + H2O (L-dopa) [uncultured marine bacterium, uncultured marine bacterium 2.40]
Metals and ions: copper [uncultured marine bacterium]
Inhibitors (-): 2-mercaptoethanol [uncultured marine bacterium]; CN- [uncultured marine bacterium]; diethyldithiocarbamate (competitive vs. tyrosine, addition of Cu2+ restores activity) [uncultured marine bacterium]
Molecular weight: 67000 Da (immunoblot, anti-mushroom tyrosinase antibodies) [uncultured marine bacterium]
pH optimum: 6.4 [uncultured marine bacterium]
pH range: 6-7.8 (enzyme is active in the range pH 6-7.8) [uncultured marine bacterium]
Temperature optimum: 42 °C [uncultured marine bacterium]
Temperature range: 25-70 °C (enzyme is active in the range: 25°C-70°C) [uncultured marine bacterium]

Birse, C.E.; Clutterbuck, A.J. N-acetyl-6-hydroxytryptophan oxidase, a developmentally controlled phenol oxidase from Aspergillus nidulans (1990), J. Gen. Microbiol., 136, 1725-1730.
Organisms: Aspergillus nidulans
Natural substrates and products: N-acetyl-6-hydroxytryptophan + O2 -> ?
Substrates and products: 4-methylcatechol + O2 -> 4-methyl-o-benzoquinone + H2O; catechol + 1/2 O2 -> 1,2-benzoquinone + H2O; chlorogenic acid + O2 -> chlorogenoquinone + H2O; D-catechin + O2 -> ?; hydroquinone monomethylether + O2 -> quinone monomethylether; o-methoxyphenol + O2 + AH2 -> 1,2-dihydroxy-3-methoxybenzene + H2O + A (trivial name guaiacol)
Metals and ions: copper (2.1 copper atoms per polypeptide, enzyme form B); Zn2+ (0.9 mol per polypeptide)
Inhibitors (-): 1-Phenyl-2-thiourea (1 mM, 94% inhibition); 8-hydroxyquinoline (3 mM, 44% inhibition); azide (no inhibition by sodium azide); diethyldithiocarbamate (0.1 mM, complete inhibition); Metabisulfite (0.1 mM, 99% inhibition); o-phenanthroline hydrate (3 mM, 30% inhibition); phenylhydrazine (1 mM, 86% inhibition, noncompetitive inhibition)
KM: 2-14 mM for Hydroquinone monomethylether (range of estimated values for crude or purified extracts)
Specific activity: enzyme form A, 480.0 DELTA absorbance 470 nm/min/mg, enzyme form B, 258.6 DELTA absorbance 470 nm/min/mg
Localisation: extracellular
Source tissue: conidiophore; culture filtrate
Subunits: x * 48000, enzyme form B, SDS-PAGE; x * 50000, enzyme form A, SDS-PAGE
Molecular weight: 48000 Da (x * 48000, enzyme form B, SDS-PAGE); 50000 Da (x * 50000, enzyme form A, SDS-PAGE)
pH optimum: 7 (with hydroquinone monomethylether)
Storage: 4°C, 3 weeks, no loss of activity
Purification: DEAE-Sepharose, Phenyl Sepharose, enzyme form A and B

Terao, M.; Tabe, L.; Garattini, E.; Sartori, D.; Studer, M.; Mintz, B. Isolation and characterization of variant cDNAs encoding mouse tyrosinase (1989), Biochem. Biophys. Res. Commun., 159, 848-853.
Organisms: Mus musculus
Protein: B16 melanoma cells
Substrates and products: 4-methylcatechol + O2 -> 4-methyl-o-benzoquinone + H2O
Source tissue: melanoma cell
Cloning: in vitro transcription translation of 2 different cDNA clones encoding tyrosinase 1 and 2

Yurkow, E.J.; Laskin, J.D. Purification of tyrosinase to homogeneity based on its resistance to sodium dodecyl sulfate-proteinase K digestion (1989), Arch. Biochem. Biophys., 275, 122-129.
Organisms: Mus musculus
Protein: B16 melanoma cells
Natural substrates and products: L-3,4-dihydroxyphenylalanine + 1/2 O2 -> L-dopaquinone + H2O; L-tyrosine + O2 + AH2 -> L-3,4-dihydroxyphenylalanine + H2O + A (rate-limiting enzyme in melanin biosynthesis)
Substrates and products: 4-methylcatechol + O2 -> 4-methyl-o-benzoquinone + H2O; dopa + 1/2 O2 -> dopaquinone + H2O (L-dopa)
KM: 0.5 mM for L-Dopa; 0.5 mM for L-Dopa (in B16/C3 tumor cell homogenates)
Specific activity: 6889 µmol/min/mg
Source tissue: melanoma cell
Post-translational modification: isoenzymes with molecular weights of 58000 Da and 68000 Da are highly resistant to proteinase K digestion
Subunits: x * 80000, isoenzyme 4, immunoblot; x * 70000, isoenzyme 4, immunoblot; x * 66000, isoenzyme 1, immunoblot; x * 68000, isoenzyme 2, immunoblot
Molecular weight: 66000 Da (x * 66000, isoenzyme 1, immunoblot); 68000 Da (x * 68000, isoenzyme 2, immunoblot); 70000 Da (x * 70000, isoenzyme 4, immunoblot); 80000 Da (x * 80000, isoenzyme 4, immunoblot)
Stability: highly resistant to SDS and proteinase K
Purification: proteinase K digest, DEAE-52 cellulose, 4 isozymes

Hara, T.; Tsukamoto, T.; Watanabe, K.; Yamasaki, N.; Funatsu, M. Properties of cuticular phenoloxidase from pupae of the housefly, Musca domestica L. (1991), Agric. Biol. Chem., 55, 13-17.
Organisms: Musca domestica
Protein: housefly
Substrates and products: 4-methylcatechol + O2 -> 4-methyl-o-benzoquinone + H2O; dopa + 1/2 O2 -> dopaquinone + H2O
KM: 4.7 mM for Dopa (in cuticles)
Source tissue: cuticle; pupa
pH optimum: 9 (cuticle-bound enzyme)
Temperature optimum: 45 °C (cuticle-bound enzyme)
pH stability: 7-9.5 (4°C, 24 h, cuticle-bound enzyme is stable)
Thermal stability: 5-25 °C (pH 6.0, 1 h, cuticle-bound enzyme is stable); 75 °C (pH 6.0, 1 h, cuticle-bound enzyme loses 99% of its activity)

Vulfson, E.N.; Ahmed, G.; Gill, I.; Kozlov, I.A.; Goodenough, P.W.; Law, B.A. Alterations to the catalytic properties of polyphenoloxidase in detergentless microemulsions and ternary water-organic solvent mixtures (1991), Biotechnol. Lett., 13, 91-96.
Organisms: Mushroom
Protein: obtained from Sigma
Substrates and products: 4-methylcatechol + O2 -> 4-methyl-o-benzoquinone + H2O
Inhibitors (-): 4-methylcatechol (substrate inhibition)
KM: 0.2 mM for 4-methylcatechol (in MOPS buffer, pH 7.0); 4 mM for 4-methylcatechol (in ternary solution composed of hexane-isopropanol-water); 15 mM for 4-methylcatechol (in ternary solution composed of toluene-isopropanol-water)

Harris, E.B.; Sanchez, R.M.; Job, C.K.; Prabhakaran, K.; Hastings, R.C. Isolation and characterization of an environmental acid-fast organism producing diphenoloxidase activity in vivo (1990), FEMS Microbiol. Lett., 70, 95-100.
Organisms: Mycobacterium avium-intracellulare
Protein: isolated from armadillo
Substrates and products: 4-methylcatechol + O2 -> 4-methyl-o-benzoquinone + H2O; dopa + 1/2 O2 -> dopaquinone + H2O
Inhibitors (-): diethyldithiocarbamate

Tanabe, N.; Sagawa, I.; Ohtsubo, K.i.; Iijima, Y.; Yanagi, S.O. Comparison of phenoloxidase activities during the cultivation of several basidomycetes (1989), Agric. Biol. Chem., 53, 3061-3063.
Organisms: Lentinula edodes, Phanerodontia chrysosporium, Pleurotus ostreatus, Trametes versicolor, Tremella fuciformis
Substrates and products: 4-methylcatechol + O2 -> 4-methyl-o-benzoquinone + H2O [Lentinula edodes, Trametes versicolor, Pleurotus ostreatus, Phanerodontia chrysosporium, Tremella fuciformis]; o-methoxyphenol + O2 + AH2 -> 1,2-dihydroxy-3-methoxybenzene + H2O + A (trivial name guaiacol) [Lentinula edodes, Trametes versicolor, Pleurotus ostreatus, Phanerodontia chrysosporium, Tremella fuciformis]
Localisation: extracellular [Lentinula edodes, Trametes versicolor, Pleurotus ostreatus, Phanerodontia chrysosporium, Tremella fuciformis]

Moore, N.L.; Mariam, D.H.; Williams, A.L.; Dashek, W.V. Substrate specificity, de novo synthesis and partial purification of polyphenol oxidase derived from the wood-decay fungus, Coriolus versicolor (1989), J. Ind. Microbiol., 4, 349-364.
Organisms: Trametes versicolor
Protein: white-rot basidomycete
Substrates and products: 3,4,5-trihydroxybenzoic acid + O2 -> ? (trivial name gallic acid); 4-methylcatechol + O2 -> 4-methyl-o-benzoquinone + H2O; catechol + 1/2 O2 -> 1,2-benzoquinone + H2O; syringic acid + O2 -> ?
Specific activity: 4359.0 DELTA absorbance/min x 1000/mg
Localisation: extracellular
Purification: extracellur enzyme, partial

Oda, Y.; Kato, H.; Isoda, Y.; Takahashi, N.; Yamamoto, T.; Takada, Y.; Kudo, S. Purification and properties of phenoloxidase from spinach leaves (1989), Agric. Biol. Chem., 53, 2053-2061.
Organisms: Spinacia oleracea
Substrates and products: 4-methylcatechol + O2 -> 4-methyl-o-benzoquinone + H2O; 4-nitrocatechol + O2 -> ?; caffeic acid + 1/2 O2 -> caffeoyl quinone + H2O; catechol + 1/2 O2 -> 1,2-benzoquinone + H2O; chlorogenic acid + O2 -> chlorogenoquinone + H2O; dopa + 1/2 O2 -> dopaquinone + H2O; esculetin + O2 -> ?; hydrocaffeic acid + O2 -> ?; protocatechuic acid + O2 -> ?; protocatechuic aldehyde + O2 -> ?
Metals and ions: copper (2 atoms of copper per 150000 Da)
Inhibitors (-): Acetylacetone (0.1 mM, 75% inhibition); Bathocuproine; Cuprizone; Cuproine; diethyldithiocarbamate (0.1 mM, 80% inhibition); DL-dithiothreitol; EDTA (no inhibition EDTA); not inhibited by 2,2'-dipyridyl
KM: 2.87 mM for Protocatechuic aldehyde; 3.24 mM for esculetin; 4.75 mM for 4-methylcatechol; 5.15 mM for chlorogenic acid; 6.43 mM for caffeic acid; 7.95 mM for catechol; 8.63 mM for Dopa; 27.4 mM for Hydrocaffeic acid; 189 mM for protocatechuic acid
kcat: 123 s-1 for esculetin; 336 s-1 for Protocatechuic aldehyde; 860 s-1 for protocatechuic acid; 1450 s-1 for caffeic acid; 1650 s-1 for chlorogenic acid; 2960 s-1 for catechol; 4630 s-1 for Hydrocaffeic acid; 4940 s-1 for Dopa; 7220 s-1 for 4-methylcatechol
Specific activity: 0.277 µmol/min/mg (with catechol)
Source tissue: leaf
Subunits: tetramer (4 * 40000, SDS-PAGE)
Molecular weight: 40000 Da (4 * 40000, SDS-PAGE); 150000 Da (gel filtration)
pH optimum: 6.5
pH range: 5-8 (high activity in the range pH 5-8)
Purification: salting out and Sephadex G-75, DEAE-cellulose, DEAE-Sephadex A-25, hydroxylapatite

Kupper, U.; Niedermann, D.M.; Travaglini, G.; Lerch, K. Isolation and characterization of the tyrosinase gene from Neurospora crassa (1989), J. Biol. Chem., 264, 17250-17258.
Organisms: Neurospora crassa
Substrates and products: 4-methylcatechol + O2 -> 4-methyl-o-benzoquinone + H2O
Cloning: cloning of cDNA
Organism: enzyme is synthesized as a precursur

Saul, S.J.; Sugumaran, M. Characterization of a new enzyme system that desaturates the side chain of N-acetyldopamine (1989), FEBS Lett., 251, 69-73.
Organisms: Sarcophaga bullata
Substrates and products: 4-methylcatechol + O2 -> 4-methyl-o-benzoquinone + H2O; N-acetyldopamine + 1/2 O2 -> N-acetyldopamine quinone + H2O (enzyme has both o-diphenoloxidase and N-acetyldopamine quinone:N-acetyldopamine quinone methide isomerase activity); N-acetyldopamine quinone + O2 -> 1,2-dehydro-N-acetyldopamine + H2O (enzyme has both o-diphenoloxidase and N-acetyldopamine quinone:N-acetyldopamine quinone methide isomerase activity)
Source tissue: larva

S¸derh§ll, I.; S¸derh§ll, K. Purification of prophenol oxidase from Daucus carota cell cultures (1989), Phytochemistry, 28, 1805-1808.
Organisms: Daucus carota
Protein: carrot
Substrates and products: 4-methylcatechol + O2 -> 4-methyl-o-benzoquinone + H2O; dopa + 1/2 O2 -> dopaquinone + H2O
Metals and ions: Ca2+ (inactive proenzyme is maximally activated by 1 mM Ca2+); Mn2+ (activation of proenzyme)
Activators (+): Trypsin (activation of proenzyme)
Specific activity: 1064.0 DELTA absorbance 490 nm/min/mg
Source tissue: cell culture
Post-translational modification: proteolytic modification (activation of proenzyme)
Subunits: monomer (1 * 36000, proenzyme, SDS-PAGE)
Molecular weight: 36000 Da (1 * 36000, proenzyme, SDS-PAGE)
pH optimum: 6.7-7.2
Purification: proenzyme, ammonim sulfate, DEAE-cellulose, Cu2+-Sepharose, Sephacryl S-200

Bru, R.; Sanchez-Ferrer, A.; Garcia-Carmona, F. Characteristics of tyrosinase in AOT-isooctane reverse micelles (1989), Biotechnol. Bioeng., 34, 304-308.
Organisms: Mushroom
Protein: obtained from Sigma
Substrates and products: 4-methylcatechol + O2 -> 4-methyl-o-benzoquinone + H2O
Inhibitors (-): 4-methylcatechol
Ki: 0.23 mM for 4-methylcatechol (in bis(2-ethylhexyl)sodium sulfosuccinate-isooctane reverse micelles); 3.6 mM for 4-methylcatechol (in H2O, substrate inhibition)
KM: 0.17 mM for 4-methylcatechol; 0.17 mM for 4-methylcatechol (in H2O); 0.2 mM for 4-methylcatechol (measured in bis(2-ethylhexyl)sodium sulfosuccinate-isooctane reverse micelles)
Source tissue: commercial preparation
pH optimum: 6.2 (free enzyme)
pH range: 4.5-7.5 (pH 4.5: about 45% of maximal activity, pH 7.5: about 60% of maximal activity, free enzyme); 5-9 (pH 5.0: about 30% of maximal activity, pH 9.0: about 50% of maximal activity, enzyme in reversed micelles)
Temperature optimum: 30 °C (in bis(2-ethylhexyl)sodium sulfosuccinate-isooctane reverse micelles); 45 °C (in H2O)

Sanchez-Ferrer, A.; Villalba, J.; Garcia-Carmona, F. Triton X-114 as a tool for purifying spinach polyphenol oxidase (1989), Phytochemistry, 28, 1321-1325.
Organisms: Spinacia oleracea
Substrates and products: 4-methylcatechol + O2 -> 4-methyl-o-benzoquinone + H2O; dopa + 1/2 O2 -> dopaquinone + H2O; p-cresol + O2 -> 4-methylpyrocatechol + H2O
Activators (+): 1-decanesulfonic acid (slight activation of latent enzyme); activation of latent enzyme under frosty conditions; sodium dodecylsulfate (approx. 1.5fold activation of latent enzyme); Trypsin (latent enzyme form, 4.5fold activation by trypsin)
Inhibitors (-): 4-methylcatechol; Poly(9)-oxyethylenelauryl ether; sodium dodecylsulfate (above 10 mM inhibition of catecholase activity)
Ki: 104 mM for 4-methylcatechol (weak substrate inhibition)
KM: 2 mM for p-Cresol; 3.3 mM for L-Dopa; 4.2 mM for 4-methylcatechol
Specific activity: 7.2 µmol/min/mg (with 4-methylcatechol); 32 µmol/min/mg (with 4-methylcatechol, trypsin activation)
Localisation: thylakoid
Source tissue: leaf
Stability: inactivation by freezing/thawing
Storage: 4°C, achieves full activity in two days without addition of trypsin, 2.5-fold activation at -20 C in 2 months

Hara, T.; Tsukamoto, T.; Maruta, K.; Funatsu, M. Purification and kinetic properties of phenoloxidase from pupae of the housefly (1989), Agric. Biol. Chem., 53, 1387-1393.
Organisms: Musca domestica
Substrates and products: 4-methylcatechol + O2 -> 4-methyl-o-benzoquinone + H2O; dopa + 1/2 O2 -> dopaquinone + H2O; dopamine + 1/2 O2 preferred substrates in terms of affinity in descending order: N-beta-alanyldopamine, dopamine, N-acetyldopamine, norepinephrine, epinephrine, dopa; products: dopamine quinone + H2O; epinephrine + O2 -> (not stated); N-acetyldopamine + 1/2 O2 -> N-acetyldopamine quinone + H2O; N-beta-alanyldopamine + 1/2 O2 -> N-beta-alanyldopamine quinone + H2O; norepinephrine + O2 -> (not stated)
Source tissue: pupa
Molecular weight: 330000 gel filtration
Purification: affinity chromatography, Sephadex G-200
KM (mM): 0.1 N-beta-alanyldopamine; 0.11 dopamine; 0.48 N-acetyldopamine; 0.61 norepinephrine; 1.13 epinephrine; 3.93 Dopa

Datta, T.K.; Basu, P.S.; Datta, P.K.; Banerjee, A. Purification of a unique glycoprotein that enhances phenol oxidase activity in scorpion (Heterometrus bengalensis) haemolymph (1989), Biochem. J., 260, 525-529.
Organisms: Deccanometrus bengalensis
Protein: scorpion
Substrates and products: 4-methylcatechol + O2 -> 4-methyl-o-benzoquinone + H2O
Activators (+): monomeric glycoprotein (approx. 3fold activation)
Source tissue: hemolymph

Jimenez, M.; Maloy, W.L.; Hearing, V.J. Specific identification of an authentic clone for mammalian tyrosinase (1989), J. Biol. Chem., 264, 3397-3403.
Organisms: Mus musculus
Protein: B16 melanoma cells
Substrates and products: 4-methylcatechol + O2 -> 4-methyl-o-benzoquinone + H2O
Source tissue: melanoma cell
Cloning: high molecular weight isoenzyme

Okamoto, A.; Imagawa, H.; Arai, Y.; Ozawa, T. Partial purification and some properties of polyphenoloxidases from sago palm (1988), Agric. Biol. Chem., 52, 2215-2222.
Organisms: Metroxylon sagu
Protein: sago palm, isoenzymes I and III
Substrates and products: 4-methylcatechol + O2 -> 4-methyl-o-benzoquinone + H2O; catechol + 1/2 O2 -> 1,2-benzoquinone + H2O; chlorogenic acid + O2 -> chlorogenoquinone + H2O; D-catechin + O2 -> ?; DL-epicatechin + O2 -> ?; epicatechin + O2 -> ?; L-epicatechin + O2 -> ?; L-tyrosine + O2 + AH2 -> L-dopa + H2O + A (no activity with tyrosine)
Metals and ions: Co2+ (0.9 mM, slight activation of isoenzymes I and III); copper (0.1 mM, approx. 3fold activation of isoenzymes I and III); Mn2+ (slight activation of isoenzymes I and III); Ni2+ (0.9 mM, slight activation of isoenzymes I and III); Zn2+ (0.9 mM, approx. 2fold activation of isoenzymes I and III)
Inhibitors (-): CN- (0.2 mM, 50% inhibition of isoenzyme I, 0.13 mM, 50% inhibition of isoenzyme III); diethyldithiocarbamate (0.5 mM, 50% inhibition of isoenzyme I, 0.19 mM, 50% inhibition of isoenzyme III); EDTA (no inhibition EDTA); Sodium sulfate
KM: 3 mM for D-catechin (isoenzyme III); 3.03 mM for DL-epicatechin (isoenzyme I); 3.22 mM for D-epicatechin (isoenzyme III); 3.85 mM for L-epicatechin (isoenzyme I); 5 mM for D-catechin (isoenzyme I); 5.26 mM for DL-epicatechin (isoenzyme III); 6.67 mM for D-epicatechin (isoenzyme I); 11.1 mM for L-epicatechin (isoenzyme III)
Source tissue: pith
Molecular weight: 40000 Da (isoenzymes I and III, gel filtration)
pH optimum: 6.5 (isoenzymes I and III)
pH range: 4.5-8 (pH 4.5: about 70% of maximal activity, pH 8.0: about 50% of maximal activity, negligible activity below pH 4 and above pH 9, isoenzyme PPO I); 5-8 (pH 5.0: about 30% of maximal activity, pH 8.0: about 50% of maximal activity, negligible activity below pH 4 and above pH 9, isoenzyme PPO II)
Temperature optimum: 35 °C (isoenzyme I); 45 °C (isoenzyme III)
Temperature range: 25-65 °C (25°C: about 50% of maximal activity, 65°C: about 45% of maximal activity, polyphenol oxidase I and II)
pH stability: 3-8 (isozyme PPO III, 90% activity after 18 h at pH 3.0); 5-10 (isozyme PPO I, 90% activity after 18 h at pH 10.0)
Thermal stability: 40 °C (inactivation of isozyme PPO I); 50 °C (gradual inactivation of isozyme PPO III)
Purification: isoenzyme I, hydroxylapatite, DEAE-Cellulose, Sephadex G-100, isoenzyme III, hydroxylapatite, Sephadex G-100

Takeuchi, S.; Yamamoto, H.; Takeuchi, T. Expression of tyrosinase gene in amelanotic mutant mice (1988), Biochem. Biophys. Res. Commun., 155, 470-475.
Organisms: Mus musculus
Natural substrates and products: L-tyrosine + O2 + AH2 -> L-3,4-dihydroxyphenylalanine + H2O + A
Substrates and products: 4-methylcatechol + O2 -> 4-methyl-o-benzoquinone + H2O
Post-translational modification: glycoprotein (isoenzymes are most probably due to post-translational glycosylation, isoenzymes are immunological similar and possess the same amino acid content, 6 potential glycosylation sites in cDNA)

Sanchez-Ferrer, A.; Bru, R.; Garcia-Carmona, F. Kinetic properties of polyphenoloxidase in organic solvents. A study in Brij 96-cyclohexane reverse micelles (1988), FEBS Lett., 233, 363-366.
Organisms: Vitis vinifera
Substrates and products: 4-methylcatechol + O2 -> 4-methyl-o-benzoquinone + H2O
Temperature optimum: 25 40 catecholase activity
KM (mM): 4 5 4-methyl catechol in poly-(10)-oxyethylene oleyl ether-cyclohexane reverse micelles; 9 4-methyl catechol
Organism: monastrell grape
Temperature Range [°C]: 20 45 20°C, 85% of maximal activity, broad optimum between 25°C and 40°C, no activity above 45°C
pH Optimum: 5 6.5 catecholase activity entrapped in reverse micelles
pH Range: 4 8 pH 4.0: about 65% of maximal activity, pH 8.0: about 75% of maximal activity, catecholase activity

Sanchez-Ferrer, A.; Bru, R.; Cabanes, J.; Garcia-Carmona, F. Characterization of catecholase and cresolase activities of monastrell grape polyphenol oxidase (1988), Phytochemistry, 27, 319-321.
Organisms: Vitis vinifera
Substrates and products: 4-methylcatechol + O2 -> 4-methyl-o-benzoquinone + H2O; p-cresol + O2 -> 4-methylpyrocatechol + H2O
KM: 0.5 mM for p-Cresol
Specific activity: 9854 µmol/min/mg
pH optimum: 3.5-5 (catecholase activity)
pH range: 3.5-6 (about 60% of maximal activity at pH 3.0 and pH 6.0. Marked decrease of activity above pH 6.0); 3.5-7.5 (cresolase activity rises in this range without reaching a defined maximum)
Temperature optimum: 25-40 °C (catecholase activity); 40-60 °C (cresolase activity)
Purification: Triton X-100, ammonium sulfate, partial purification

Hearing, V.J. Mammalian monophenol monooxygenase (tyrosinase): purification, properties, and reactions catalyzed (1987), Methods Enzymol., 142, 154-165.
Organisms: Mammalia, Mus musculus
Protein: B16 melanoma cells; isoenzymes T1, T2, T3 and T4 [Mus musculus]
Natural substrates and products: L-3,4-dihydroxyphenylalanine + 1/2 O2 -> L-dopaquinone + H2O [Mammalia, Mus musculus]; L-tyrosine + O2 + AH2 -> L-3,4-dihydroxyphenylalanine + H2O + A [Mammalia, Mus musculus]
Substrates and products: 4-methylcatechol + O2 -> 4-methyl-o-benzoquinone + H2O [Mammalia, Mus musculus]
Specific activity: assay methods [Mammalia]; 45 µmol/min/mg [Mammalia]
Source tissue: melanoma cell [Mammalia, Mus musculus]
Post-translational modification: glycoprotein [Mammalia, Mus musculus]
Purification: ammonium sulfate, S-300 chromatography, preparative PAGE [Mus musculus]

Lerch, K. Monophenol monooxygenase from Neurospora crassa (1987), Methods Enzymol., 142, 165-169.
Organisms: Neurospora crassa
Metals and ions: copper (2 gatom per mol); copper (enzyme contains a binuclear copper complex at the active site which is responsible for the interaction with phenolic substrates and the binding and activation of molecular O2, depending on the oxidation state of the copper, 3 different forms are known: Met-, oxy-, and deoxytyrosinase)
Inhibitors (-): 1-Phenyl-2-thiourea; 2-mercaptoethanol; azide; benzhydroxamic acid; benzoic acid; beta-(N-3-hydroxypyridone-4)-alpha-aminopropionic acid (copper chelator, trivial name L-mimosine); catechol (irreversible inactivation); CO; diethyldithiocarbamate; L-cysteine
Specific activity: 1205 µmol/min/mg
Source tissue: mycelium
Storage: -20°C, 10 mM phosphate buffer, pH 7.2, 500 mM NaCl, 30% glycerol, more than 6 months, no loss of activity
Purification: ammonium sulfatem CM-cellulose, DEAE-Sephadex, hydroxylapatite

Flurkey, W.H. Polyphenoloxidase in higher plants. Immunological detection and analysis of in vitro translation products (1986), Plant Physiol., 81, 614-618.
Organisms: Glycine max, Lactuca sativa, Nicotiana tabacum, Phaseolus lunatus, Pisum sativum, Solanum lycopersicum, Spinacia oleracea, Vicia faba, Vigna radiata
Protein: soybean [Glycine max]; iceberg lettuce [Lactuca sativa]; tobacco [Nicotiana tabacum]; bush bean [Phaseolus lunatus]; pea [Pisum sativum]; tomato [Solanum lycopersicum]; c.v. long pod, broad bean [Vicia faba]; mung bean [Vigna radiata]
Source tissue: leaf [Vicia faba, Spinacia oleracea, Pisum sativum, Nicotiana tabacum, Glycine max, Vigna radiata, Solanum lycopersicum, Lactuca sativa, Phaseolus lunatus]
Subunits: x * 45000, immunoprecipitation with anti-broad bean polyphenoloxidase antibodies [Vicia faba, Pisum sativum, Nicotiana tabacum, Glycine max, Vigna radiata, Solanum lycopersicum, Lactuca sativa, Phaseolus lunatus]
Molecular weight: 45000 Da (x * 45000, immunoprecipitation with anti-broad bean polyphenoloxidase antibodies) [Vicia faba, Pisum sativum, Nicotiana tabacum, Glycine max, Vigna radiata, Solanum lycopersicum, Lactuca sativa, Phaseolus lunatus]
Storage: -20°C, crude enzyme, several days [Vicia faba, Spinacia oleracea, Pisum sativum, Nicotiana tabacum, Glycine max, Vigna radiata, Solanum lycopersicum, Lactuca sativa, Phaseolus lunatus]

Rouet-Mayer, M.A.; Philippon, J. Inhibition of catechol oxidases from apples by sodium chloride (1986), Phytochemistry, 25, 2717-2719.
Organisms: Malus sp.
Substrates and products: catechol + 1/2 O2 -> 1,2-benzoquinone + H2O
Inhibitors (-): Cl- (200 mM, 13% inhibition at pH 6.0, 85% inhibition at pH 5.0, 96% inhibition at pH 4.0)
Source tissue: fruit
pH optimum: 5
pH range: 4.3-5 (pH 4.3: 62% of maximal activity, pH 5.3: 79% of maximal activity)

Wittenberg, C.; Triplett, E.L. A detergent-activated tyrosinase from Xenopus laevis. I. Purification and partial characterization (1985), J. Biol. Chem., 260, 12535-12541.
Organisms: Xenopus laevis
Substrates and products: Dopa + O2 <=> dopaquinone + H2O; L-tyrosine + O2 <=> dopaquinone + H2O; L-tyrosine + O2 <=> L-DOPA + H2O
Activators (+): SDS (3.0 mM, stimulates most effective of the anionic detergents tested); sodium deoxycholate (approx. 60% activation); sodium dodecyl deoxycholate (3.0 mM, stimulates); sodium dodecyl sarcosinate (3.0 mM, stimulates); sodium dodecylsarcosinate (approx. 70% activation); sodium dodecylsulfate (1 mM, 90% activation)
Inhibitors (-): 5-hydroxyindole; 5-hydroxytryptophan; CN- (noncompetitive vs. dopa and tyrosine); diethyldithiocarbamate (noncompetitive vs. dopa and tyrosine); not inhibited by 2,2'-dipyridyl
Ki: 0.005 mM for 5-hydroxyindole (dopa oxidase inhibition); 0.03 mM for diethyldithiocarbamate (dopa oxidase inhibition); 0.03 mM for diethyldithiocarbamate (tyrosine hydroxylase); 0.08 mM for CN- (tyrosine hydroxylase inhibition); 0.09 mM for CN- (dopa oxidase inhibition)
KM: 0.4 mM for L-tyrosine; 0.6 mM for Dopa
kcat: 3.33 s-1 for L-tyrosine (tyrosine hydroxylase activity); 26.7 s-1 for Dopa (dopa oxidase activity)
Specific activity: 1.43 µmol/min/mg (tyrosine hydroxylase activity); 10.4 µmol/min/mg (dopa oxidation)
Source tissue: skin
Post-translational modification: glycoprotein
Subunits: monomer (1 * 175000, SDS-PAGE)
Molecular weight: 175000 Da (1 * 175000, SDS-PAGE); 175000-230000 Da (SDS-PAGE in the presence of urea); 220000-229000 Da (gel filtration in the absence and presence of SDS)
pH optimum: 5.5-7.3 (dopa oxidase activity); 6.8-7.8 (tyrosine hydroxylase activity)
Storage: liquid N2 or -70°C, phosphate buffer pH 7.2, 150 mM NaCl, several months, no loss of activity